# tetrahydropalmatine:oxygen oxidoreductase
KEGG reaction R08795

## Equation
Tetrahydropalmatine + 2 Oxygen + H+ <=> Palmatine + 2 Hydrogen peroxide

## Compounds
Oxygen (C00007, O2)
Hydrogen peroxide (C00027, H2O2)
H+ (C00080, H)
Tetrahydropalmatine (C02890, C21H25NO4)
Palmatine (C05315, C21H22NO4)

## Substrate-product pairs
Tetrahydropalmatine / Palmatine (RC00798)
Oxygen / Hydrogen peroxide (RC02755)

## Pathways
Isoquinoline alkaloid biosynthesis (map00950)
Biosynthesis of secondary metabolites (map01110)

## Enzymes
tetrahydroberberine oxidase (EC 1.3.3.8)

## Orthologs
tetrahydroprotoberberine oxidase / dihydrobenzophenanthridine oxidase (STOX, DBOX, K22089)

## Comment
tetrahydropalmatine oxidase
